Organism: Bartonella quintana str. Toulouse
EC: 2.7.7.60, 4.6.1.12
Specific function: Bifunctional enzyme that catalyzes the formation of 4-diphosphocytidyl-2-C-methyl-D-erythritol from CTP and 2-C-methyl-D-erythritol 4-phosphate (MEP) (IspD), and catalyzes the conversion of 4-diphosphocytidyl-2-C-methyl-D-erythritol 2-phosphate (CDP-ME2P) to 2-C-methyl-D-erythritol 2,4-cyclodiphosphate (ME-CPP) with a corresponding release of cytidine 5-monophosphate (CMP) (IspF).
Domains: IspD (PF01128), YgbB (PF02542)

## Pathways
Biosynthesis of secondary metabolites (map01110); isopentenyl diphosphate biosynthesis via DXP pathway; Terpenoid backbone biosynthesis (map00900)

## Associated metabolites
2-C-Methyl-D-erythritol

## Gene Ontology
Biological process: terpenoid biosynthetic process; isopentenyl diphosphate biosynthetic process, methylerythritol 4-phosphate pathway
Molecular function: metal ion binding; 2-C-methyl-D-erythritol 4-phosphate cytidylyltransferase activity; 2-C-methyl-D-erythritol 2,4-cyclodiphosphate synthase activity

## References
PMID 15210978

Protein: Bifunctional enzyme IspD/IspF (gene ISPDF, UniProt Q6G164, HMDBP12228)